MNXR114445: isolithocholate:NADP+ 3-oxidoreductase

Reaction: isolithocholate + NADP(+) = H(+) + 3-oxo-5beta-cholan-24-oate + NADPH
Mass and charge balanced.
EC numbers: 1.1.1.393 (3beta-hydroxycholanate 3-dehydrogenase (NADP(+)))

The same reaction in each source database:
- KEGG R11146 (isolithocholate:NADP+ 3-oxidoreductase): Isolithocholate + NADP+ <=> 3-Oxo-5beta-cholanate + NADPH + H+
- MetaCyc RXN-17395: isolithocholate + NADP+ <= 3-dehydrolithocholate + NADPH + H+
- Rhea 47520: 3-oxo-5beta-cholan-24-oate + NADPH + H(+) = isolithocholate + NADP(+)
- ModelSEED rxn42689: NADP + Isolithocholate = NADPH + H+ + 3-Oxo-5beta-cholanate
